Greene2019 - Differentiate Spontaneous and Induced Evolution to Drug Resistance During Cancer Treatment (BioModels BIOMD0000000825)

Publication: PMID 30969799
Annotated as: EFO:0000311, NCIT:C16523, NCIT:C16096

This model is built by COPASI 4.24(Build 197), based on paper: Mathematical Approach to Differentiate Spontaneous and Induced Evolution to Drug Resistance During Cancer Treatment.
Author: James M. Greene, Jana L. Gevertz, Eduardo D. sontag
Abstract: PURPOSE:Drug resistance is a major impediment to the success of cancer treatment. Resistance is typically thought to arise from random genetic mutations, after which mutated cells expand via Darwinian selection. However, recent experimental evidence suggests that progression to drug resistance need not occur randomly, but instead may be induced by the treatment itself via either genetic changes or epigenetic alterations. This relatively novel notion of resistance complicates the already challenging task of designing effective treatment protocols. MATERIALS AND METHODS:To better understand resistance, we have developed a mathematical modeling framework that incorporates both spontaneous and drug-induced resistance. RESULTS:Our model demonstrates that the ability of a drug to induce resistance can result in qualitatively different responses to the same drug dose and delivery schedule. We have also proven that the induction parameter in our model is theoretically identifiable and propose an in vitro protocol that could be used to determine a treatment's propensity to induce resistance.

Compartments: compartment (size 1) NCIT:C13413

Species
- Resistant tumor R: symbol Resistant_tumor_R; initial 0; EFO:0000311
- Sensitive tumor S: symbol Sensitive_tumor_S; initial 0.01; EFO:0000311
- Tumor Volume V: symbol Tumor_Volume_V; initial 0.01; fixed; EFO:0000311; EFO:0004134; NCIT:C120284

Reactions
1. Transition to resistance: Sensitive tumor S => Resistant tumor R
   rate = compartment * Function_for_Transition_to_resistance(epsilon, alpha, u, Sensitive_tumor_S)
2. growth of sensitive tumor: (nothing) => Sensitive tumor S
   modifier: Resistant tumor R (lowers the rate)
   rate = compartment * Function_for_growth_of_sensitive_tumor(Sensitive_tumor_S, Resistant_tumor_R)
   GO:0040007
3. growth of resistant tumor: (nothing) => Resistant tumor R
   modifier: Sensitive tumor S (lowers the rate)
   rate = compartment * Function_for_growth_of_resistant_tumor(p_r, Sensitive_tumor_S, Resistant_tumor_R)
   GO:0040007
4. drug-induced death: Sensitive tumor S => (nothing)
   rate = compartment * Function_for_drug_induced_death(d, u, Sensitive_tumor_S)
   GO:0008219

Rules and equations
- Tumor_Volume_V = Resistant_tumor_R + Sensitive_tumor_S

Functions
- Function_for_Transition_to_resistance(epsilon, alpha, u, S) = (epsilon + alpha * u) * S
- Function_for_growth_of_resistant_tumor(p_r, S, R) = p_r * (1 - (S + R)) * R
- Function_for_drug_induced_death(d, u, S) = d * u * S
- Function_for_growth_of_sensitive_tumor(S, R) = (1 - (S + R)) * S

Parameters
S_0 = 0.01; R_0 = 0; V_d = 0.1; V_c = 0.9; epsilon = 1e-06; d = 1; p_r = 0.2; u_on = 1.5; delta_ton = 1; delta_toff = 3; u = 0; alpha = 0.01

Initial assignments
- Sensitive_tumor_S = S_0

Events
- treatment: when Tumor_Volume_V > V_d and u = 0, set u = u + u_on